# CDH5
Organism: Homo sapiens
Protein name: Cadherin-5

Ligands in cell-cell communication lists:
- FGA (Fibrinogen alpha chain): listed by Baccin 2019 (via LIANA), CellTalkDB, LIANA consensus, LRdb, NicheNet v1, NicheNet v2, OmniPath ligrecextra, Ramilowski 2015, iTALK; literature supported; predicted; PMID 11900554
- ANGPTL4 (Angiopoietin-related protein 4): listed by CellChatDB (via LIANA), CellChatDB v2, Cellinker (via LIANA), ConnectomeDB2025, LIANA consensus, NicheNet v2; ANGPTL signalling; secreted signaling; PMID 30049845, 21841165
- CDH5 (Cadherin-5): listed by CellChatDB v2, CellPhoneDB v5, NicheNet v1, NicheNet v2; CDH5 signalling; cell-cell contact; KEGG: hsa04514; Adhesion by Cadherin; adhesion-adhesion
- FGB (Fibrinogen beta chain): listed by Cellinker (via LIANA), ConnectomeDB2025, LIANA consensus, NicheNet v2; PMID 19413351
- ENG (Endoglin): listed by Cellinker (via LIANA), NicheNet v2
- ACVRL1 (Activin receptor type-1-like): listed by Cellinker (via LIANA)
- ICAM1 (Intercellular adhesion molecule 1): listed by NicheNet v2
- LGALS3 (Galectin-3): listed by ConnectomeDB2025; PMID 28364041
- TGFBR1 (TGF-beta receptor type-1): listed by Cellinker (via LIANA)
- TGFBR2 (TGF-beta receptor type-2): listed by Cellinker (via LIANA)